Cefepime
Homo sapiens, Comparative Toxicogenomics Database, MeSH D000077723

Cefepime affects the expression of mRNA:
- ARHGAP45, HLA-DRB1 (PMID 25811541)

Cefepime results in decreased activity of protein:
- DHFR (PMID 25418905)
